Pathway: UDP-N-acetyl-alpha-D-glucosamine biosynthesis
Organism: Thermotoga petrophila (strain ATCC BAA-488 / DSM 13995 / JCM 10881 / RKU-1)

Class: Nucleotide-sugar biosynthesis

Sub-pathway: N-acetyl-alpha-D-glucosamine 1-phosphate from alpha-D-glucosamine 6-phosphate (route II)
Step 2 of 2: Bifunctional protein GlmU, gene glmU (Tpet_1162), UniProt A5ILV3, EC 2.7.7.23, 2.3.1.157
  alpha-D-glucosamine 1-phosphate + acetyl-CoA = N-acetyl-alpha-D-glucosamine 1-phosphate + CoA + H(+) [RHEA:13725]
  N-acetyl-alpha-D-glucosamine 1-phosphate + UTP + H(+) = UDP-N-acetyl-alpha-D-glucosamine + diphosphate [RHEA:13509]
  Cofactors: Mg(2+)
  Location: Cytoplasm
  Function: Catalyzes the last two sequential reactions in the de novo biosynthetic pathway for UDP-N-acetylglucosamine (UDP-GlcNAc). The C-terminal domain catalyzes the transfer of acetyl group from acetyl coenzyme A to glucosamine-1-phosphate (GlcN-1-P) to produce N-acetylglucosamine-1-phosphate (GlcNAc-1-P), which is converted into UDP-GlcNAc by the transfer of uridine 5-monophosphate (from uridine 5-triphosphate), a reaction catalyzed by the N-terminal domain.
  Evidence for the pathway: by sequence model

Sub-pathway: UDP-N-acetyl-alpha-D-glucosamine from N-acetyl-alpha-D-glucosamine 1-phosphate
Step 1 of 1: Bifunctional protein GlmU, gene glmU (Tpet_1162), UniProt A5ILV3, EC 2.7.7.23, 2.3.1.157
  alpha-D-glucosamine 1-phosphate + acetyl-CoA = N-acetyl-alpha-D-glucosamine 1-phosphate + CoA + H(+) [RHEA:13725]
  N-acetyl-alpha-D-glucosamine 1-phosphate + UTP + H(+) = UDP-N-acetyl-alpha-D-glucosamine + diphosphate [RHEA:13509]
  Cofactors: Mg(2+)
  Location: Cytoplasm
  Evidence for the pathway: by sequence model
